Stabilization and expansion of the E-cadherin adherens junction
Source: NCI Pathway Interaction Database, through Pathway Commons. Organism: Homo sapiens.
The pairs below are inferred automatically from reactions and complexes. Any citations are for those, not for the pair itself.

Binary relations derived from the pathway's reactions:
- Ca ++ affects ACTN1 [PMID 7790378, 18413140]; CDH1, LIMA1; CTNNA1, CTNND1 [PMID 11809840, 14610057]; CTNNB1 [PMID 11809840, 14610057, 24658506]; EFNA1, EPHA2 [PMID 10511313, 10769210, 19193766]; EGFR [PMID 7962096, 8596637, 8660958, 9595433, 10499523, 10969083 and 4 more]; EGF [PMID 7962096, 8596637, 8660958, 9595433, 10499523, 15057284 and 2 more]; EXOC3, EXOC4 [PMID 14709721, 17635938]; HGF, MET [PMID 15057284]; IGF1, IGF1R [PMID 1378290, 7540132, 15057284]; KIFC3, PLEKHA7 [PMID 19041755]; MGAT3 [PMID 16537539, 18690644]; MYO6 [PMID 17664339]; PIP5K1C [PMID 7629060, 12925709, 14681219, 17261850, 17538019]; RHOA [PMID 9029085, 9182672, 9600933, 10779358, 10980705, 11443056 and 17 more]; STX4 [PMID 17635938]; VASP [PMID 10660044, 14647292, 16613855, 18413140]; VCL [PMID 9566974, 10660044]; ZYX [PMID 10660044, 18413140].
- GTP affects DIAPH1 [PMID 9482732, 10436006, 11278519, 12034774, 15866170, 17940061 and 2 more]; PIP5K1C [PMID 7629060, 12847086, 12925709, 14681219, 17261850, 17538019]; ROCK1 [PMID 8641286, 9482732, 10364236, 10769020, 11336673, 11779461 and 14 more].
- Each of ABI1, CYFIP2, NCKAP1 changes the state of DIAPH1 [PMID 17940061, 19158278].
- ACTN1 changes the state of LPP [PMID 18413140].
- Each of AFDN, NECTIN2 changes the state of EXOC3, EXOC4 [PMID 14709721, 17635938].
- Each of AQP5, EXOC3, EXOC4, STX4 changes the state of AQP3 [PMID 17635938].
- CDH1 changes the state of ACTN1 [PMID 7790378, 18413140]; EFNA1 [PMID 10511313, 10769210, 19193766]; EGFR [PMID 7962096, 8660958, 10969083, 12147707, 15057284]; EGF [PMID 7962096, 8660958, 15057284]; EXOC3, EXOC4 [PMID 14709721, 17635938]; HGF [PMID 15057284]; IGF1, IGF1R [PMID 1378290, 7540132, 15057284]; KIFC3, PLEKHA7 [PMID 19041755]; MGAT3 [PMID 16537539, 18690644]; MYO6 [PMID 17664339]; PIP5K1C [PMID 7629060, 14681219, 17261850]; RHOA [PMID 9182672, 10980705, 12213839, 17459003, 17646397]; STX4 [PMID 17635938]; VASP [PMID 10660044, 14647292, 16613855, 18413140]; VCL [PMID 9566974, 10660044]; ZYX [PMID 10660044, 18413140].
- Each of CTNNA1, CTNNB1, CTNND1 changes the state of ACTN1 [PMID 7790378, 18413140]; EFNA1 [PMID 10511313, 10769210, 19193766]; EGFR [PMID 7962096, 8660958, 10969083, 12147707, 15057284]; EGF [PMID 7962096, 8660958, 15057284]; EXOC3, EXOC4 [PMID 14709721, 17635938]; HGF [PMID 15057284]; IGF1, IGF1R [PMID 1378290, 7540132, 15057284]; KIFC3, PLEKHA7 [PMID 19041755]; MGAT3 [PMID 16537539, 18690644]; MYO6 [PMID 17664339]; PIP5K1C [PMID 7629060, 14681219, 17261850, 17538019]; RHOA [PMID 9182672, 10980705, 12213839, 17459003, 17646397]; STX4 [PMID 17635938]; VASP [PMID 10660044, 14647292, 16613855, 18413140]; VCL [PMID 9566974, 10660044]; ZYX [PMID 10660044, 18413140].
- Each of EFNA1, EPHA2 changes the state of ARF6 [PMID 1652056, 7982920, 8052307, 9029085, 9307042, 9593664 and 39 more].
- GIT1 changes the state of ARF6 [PMID 10779358, 11226253, 11532961, 12894582, 12913113, 15793570 and 7 more].
- LPP changes the state of VASP [PMID 10660044, 14647292, 16613855, 18413140].
- MYO6 changes the state of VCL [PMID 17664339].
- NCK1 changes the state of ARF6 [PMID 10779358, 11226253, 11532961, 12894582, 15793570, 16461286 and 6 more].
- PIP5K1C changes the state of EXOC1 [PMID 17261850, 17538019, 17761530]; GSN [PMID 11228159, 15247242, 17261850, 17538019].
- PLEKHA7 changes the state of CAMSAP3 [PMID 19041755].
- RHOA changes the state of DIAPH1 [PMID 9482732, 10436006, 11278519, 12034774, 15866170, 17940061 and 2 more]; ROCK1 [PMID 8641286, 9482732, 10364236, 10769020, 11336673, 11779461 and 14 more].
- ROCK1 changes the state of ENAH [PMID 16371509]; MYL2 [PMID 8662509, 8702756, 11307824, 14528298, 15882626, 16030252 and 2 more].
- ZYX changes the state of VASP [PMID 10660044, 14647292, 16613855, 18413140, 19690217].
- Each of CDH1, CTNNA1, CTNNB1, CTNND1 controls phosphorylation of EPHA2 [PMID 10511313, 10769210, 19193766]; MET [PMID 15057284].
- Each of AFDN, NECTIN2 controls transport of EXOC3, EXOC4 [PMID 14709721, 17635938].
- Each of CDH1, CTNNA1, CTNNB1, CTNND1 controls transport of ACTN1 [PMID 7790378, 18413140]; EFNA1, EPHA2 [PMID 10511313, 10769210, 19193766]; EGF [PMID 7962096, 8660958, 15057284]; EXOC3, EXOC4 [PMID 14709721, 17635938].
- Each of EXOC3, EXOC4, STX4 controls transport of AQP3 [PMID 17635938].
- MYO6 controls transport of VCL [PMID 17664339].
- Found in complexes with one another: CDH1, CTNNA1, CTNNB1, CTNND1, LIMA1 [PMID 11113628, 14718571, 14993280, 16038619, 16184169, 25466890 and 1 more].
- Found in complexes with one another: EFNA1, EPHA2, GIT1, NCK1.
- Found in complexes with one another: ABI1, CYFIP2, NCKAP1 [PMID 15070726].
- Found in complexes with one another: AFDN, NECTIN2.
- Found in complexes with one another: EGF, EGFR.
- Found in complexes with one another: EXOC3, EXOC4 [PMID 11493706, 14681455, 22420621, 25964651, 26240175].
- Found in complexes with one another: HGF, MET [PMID 15161915].
- Found in complexes with one another: IGF1, IGF1R [PMID 16621671].

Genes (44): ABI1, ACTN1, AFDN, AQP3, AQP5, ARF6, CAMSAP3, CDH1, CTNNA1, CTNNB1, CTNND1, CYFIP2, DIAPH1, EFNA1, EGF, EGFR, ENAH, EPHA2, EXOC1, EXOC3, EXOC4, GIT1, GSN, HGF, IGF1, IGF1R, KIFC3, LIMA1, LPP, MET, MGAT3, MYL2, MYO6, NCK1, NCKAP1, NECTIN2, PIP5K1C, PLEKHA7, RHOA, ROCK1, STX4, VASP, VCL, ZYX
Small molecules (2): Ca ++; GTP